# NAB2
Type: protein
Organism: Homo sapiens
Identifier: Q15742
Protein name: NGFI-A-binding protein 2

Curated causal relations that act on it:
BCAR1 (Breast cancer anti-estrogen resistance protein 1) increases the expression of NAB2 by transcriptional regulation (indirect).
  Evidence (PMID 22431919; Homo sapiens, MCF-7 cell): In MCF-7 cells, we identified a positive feedback loop where p130(Cas) positively regulates EGR1 and NAB2, which in turn induce p130(Cas) expression.

EGR1 (Early growth response protein 1) increases the expression of NAB2 by transcriptional regulation (indirect).
  Evidence (PMID 20506119; Homo sapiens, melanoma cell): In melanoma and carcinoma cells EGR1 activates NAB2 expression. we investigated the influence of EGR2 and EGR3 on NAB2 expression in melanoma and carcinoma cells. Here, we show that like EGR1, EGR2 and EGR3 induced NAB2 expression in these cells. EGR1 and EGR3 act in concert on the NAB2 promoter and are more potent activators of NAB2 transcription than EGR2.

EGR2 (E3 SUMO-protein ligase EGR2) increases the expression of NAB2 by transcriptional regulation (indirect).
  Evidence (PMID 20506119; Homo sapiens, melanoma cell): In melanoma and carcinoma cells EGR1 activates NAB2 expression. we investigated the influence of EGR2 and EGR3 on NAB2 expression in melanoma and carcinoma cells. Here, we show that like EGR1, EGR2 and EGR3 induced NAB2 expression in these cells. EGR1 and EGR3 act in concert on the NAB2 promoter and are more potent activators of NAB2 transcription than EGR2.

EGR3 (Early growth response protein 3) increases the expression of NAB2 by transcriptional regulation (indirect).
  Evidence (PMID 20506119; Homo sapiens, melanoma cell): In melanoma and carcinoma cells EGR1 activates NAB2 expression. we investigated the influence of EGR2 and EGR3 on NAB2 expression in melanoma and carcinoma cells. Here, we show that like EGR1, EGR2 and EGR3 induced NAB2 expression in these cells. EGR1 and EGR3 act in concert on the NAB2 promoter and are more potent activators of NAB2 transcription than EGR2.

IL2 (Interleukin-2) increases the expression of NAB2 by transcriptional regulation (indirect).
  Evidence (PMID 22128144; Homo sapiens, T-lymphocyte): We observe that the CD8(+) T-cell autocrine growth factor IL-2 coordinately increases Nab2 expression and decreases TRAIL expression.

SPI1 (Transcription factor PU.1) increases the expression of NAB2 by transcriptional regulation (indirect).
  Evidence (PMID 16923394; Mus musculus): PU.1 Induces Egr-2 and Nab-2, which Repress Neutrophil Genes during Macrophage Differentiation

EGR2 (E3 SUMO-protein ligase EGR2) represses the expression of NAB2 by transcriptional regulation (indirect).
  Evidence (PMID 20506119; Homo sapiens, T-lymphocyte): In T lymphocytes EGR2 and EGR3 have been shown to inhibit NAB2 expression.

EGR3 (Early growth response protein 3) represses the expression of NAB2 by transcriptional regulation (indirect).
  Evidence (PMID 20506119; Homo sapiens, T-lymphocyte): In T lymphocytes EGR2 and EGR3 have been shown to inhibit NAB2 expression.